EC 2.1.1.259: [fructose-bisphosphate aldolase]-lysine N-methyltransferase (BRENDA)
Reaction: 3 S-adenosyl-L-methionine + [fructose-bisphosphate aldolase]-L-lysine = 3 S-adenosyl-L-homocysteine + [fructose-bisphosphate aldolase]-N6,N6,N6-trimethyl-L-lysine
Class: Transferases > Transferring one-carbon groups > Methyltransferases
Synonyms: large subunit of Rubisco methyltransferase, LSMT, LSMT-L, protein-lysine methyltransferase-like, Ribulose-1,5-bisphosphate carboxylase/oxygenase large subunit epsilonN-methyltransferase, Ribulose-bisphosphate-carboxylase/oxygenase N-methyltransferase, Rubisco methyltransferase, S-adenosyl-L-methionine:[3-phospho-D-glycerate-carboxy-lyase (dimerizing)]-lysine 6-N-methyltransferase

Protein in Pisum sativum: studied in [Magnani 2007]; RBCMT (Q43088) (RBCMT (Q43088): cf. EC 2.1.1.127) [Ma 2016]
Natural substrates and products in Pisum sativum: 3 adenosyl-L-methionine + [Rubisco large subunit]-L-lysine -> 3 S-adenosyl-L-homocysteine + [Rubisco large subunit]-N6,N6,N6-trimethyl-L-lysine [Ma 2016]; 3 S-adenosyl-L-methionine + [fructose-bisphosphate aldolase]-L-lysine -> 3 S-adenosyl-L-homocysteine + [fructose-bisphosphate aldolase]-N6,N6,N6-trimethyl-L-lysine [Ma 2016]
Substrates and products in Pisum sativum: S-adenosyl-L-homocysteine + [large subunit of spinach Rubisco-human carbonic anhydrase II fusion protein]-L-lysine -> S-adenosyl-L-homocysteine + [large subunit of spinach Rubisco-human carbonic anhydrase II fusion protein]-N6,N6,N6-trimethyl-L-lysine (mutagenesis of lysine residues 8, 18 and 28 to either Arg or Ala does not affect methylation of Lys-14 by the enzyme, whereas mutagenesis of the Lys-14 methylation site abolishes methylation) [Magnani 2007]; S-adenosyl-L-methionine + [acyl carrier protein I precursor]-L-lysine -> S-adenosyl-L-homocysteine + [acyl carrier protein I precursor]-N6,N6,N6-trimethyl-L-lysine [Magnani 2007]; S-adenosyl-L-methionine + [gamma-tocopherol methyltransferase]-L-lysine -> S-adenosyl-L-homocysteine + [gamma-tocopherol methyltransferase]-N6,N6,N6-trimethyl-L-lysine [Magnani 2007]; S-adenosyl-L-methionine + [granule-bound starch synthase I precursor]-L-lysine -> S-adenosyl-L-homocysteine + [granule-bound starch synthase I precursor]-N6,N6,N6-trimethyl-L-lysine [Magnani 2007]; S-adenosyl-L-methionine + [NAD(P)H-quinone oxidoreductase chain 5]-L-lysine -> S-adenosyl-L-homocysteine + [NAD(P)H-quinone oxidoreductase chain 5]-N6,N6,N6-trimethyl-L-lysine [Magnani 2007]; S-adenosyl-L-methionine + [Rubisco large subunit]-L-lysine -> S-adenosyl-L-homocysteine + [Rubisco large subunit]-N6,N6,N6-trimethyl-L-lysine [Magnani 2007]; 3 adenosyl-L-methionine + [Rubisco large subunit]-L-lysine -> 3 S-adenosyl-L-homocysteine + [Rubisco large subunit]-N6,N6,N6-trimethyl-L-lysine (i.e. RBCL) [Ma 2016]; 3 S-adenosyl-L-methionine + [chloroplastic fructose 1,6-bisphosphate aldolase]-L-lysine -> 3 S-adenosyl-L-homocysteine + [chloroplastic fructose 1,6-bisphosphate aldolase]-N6,N6,N6-trimethyl-L-lysine [Ma 2016]; 3 S-adenosyl-L-methionine + [ribulose-1,5-bisphosphate-carboxylase]-lysine -> 3 S-adenosyl-L-homocysteine + [ribulose-1,5-bisphosphate-carboxylase]-N6,N6,N6-trimethyl-L-lysine [Ma 2016]
Cofactors in Pisum sativum: S-adenosyl-L-methionine [Ma 2016]
KM in Pisum sativum: 0.01923 mM for S-adenosyl-L-methionine (in 100 mM Bicine, 20 mM MgCl2 pH 8.0, at 30°C) [Magnani 2007]; 1.2 mM for [large subunit of spinach Rubisco-human carbonic anhydrase II fusion protein]-L-lysine (in 100 mM Bicine, 20 mM MgCl2 pH 8.0, at 30°C) [Magnani 2007]
kcat in Pisum sativum: 0.011 s-1 for [large subunit of spinach Rubisco-human carbonic anhydrase II fusion protein]-L-lysine (in 100 mM Bicine, 20 mM MgCl2 pH 8.0, at 30°C) [Magnani 2007]; 0.019 s-1 for S-adenosyl-L-methionine (in 100 mM Bicine, 20 mM MgCl2 pH 8.0, at 30°C) [Magnani 2007]
Function in Pisum sativum: malfunction (knockdown of the LSMT homologue in transgenic tobacco plants results in a 2fold decrease of alpha-tocopherol) [Magnani 2007]; evolution (molecular evolution of the substrate specificity of chloroplastic aldolases/Rubisco lysine methyltransferases in plants, overview. The His-Ala/Pro-Trp triad located in the central part of LSMT enzymes is the key motif to confer the capacity to trimethylate Rubisco. Two of the critical residues are located on a surface loop outside the methyltransferase catalytic site. A strict correlation between the presence of the triad motif and the in vivo methylation status of Rubisco is observed, distribution of the motif into a phylogenetic tree, overview. Chloroplastic fructose-1,6-bisphosphate aldolases (FBAs) are naturally trimethylated in both Pisum sativum and Arabidopsis thaliana, whereas the Rubisco large subunit is trimethylated only in the former species. The distribution of the motif into a phylogenetic tree further suggests that the ancestral function of LSMT was FBA trimethylation. In a recent event during higher plant evolution, this function evolved in ancestors of Fabaceae, Cucurbitaceae, and Rosaceae to include Rubisco as an additional substrate to the archetypal enzyme) [Ma 2016]; structure of PsLSMT enzyme in complex with the AdoMet structural analogue aza-adenosyl-Lmethionine (PDB ID 2H2E), overview [Ma 2016]
Localisation in Pisum sativum: chloroplast [Ma 2016]
Source tissue in Pisum sativum: leaf [Ma 2016]
Variants in Pisum sativum: construction of chimera between Pisum sativum and Arabidopsis thaliana enzymes to localize regions of the enzymes responsible for the observed difference in substrate specificity. Contrary to the Pisum sativum enzyme, Arabidopsis thaliana LSMT is not able to trimethylate Rubisco [Ma 2016]; identification of an LSMT region important for RBCL methylation by domain swapping, Arabidopsis thaliana AtLSMT and Pisum sativum PsLSMT are selected as representatives of monofunctional and bifunctional enzymes, respectively. An initial set of chimeric enzymes (chimera 1 and 2) is constructed in which the N-terminal portion of one parental mature enzyme, i.e. devoid of its amino terminal sequence for targeting to plastids, is replaced by the equivalent of the second parental enzyme, and vice versa. The exchanged peptide fragment comprises the nSET domain, the N-terminal part of the SET domain, and the entire iSET domain of both model enzymes. Chimera 1, bearing the N-terminal portion from PsLSMT, displays an AtLSMT-like activity, methylating only FBA2, while its reciprocal counterpart, chimera 2, displays a PsLSMT-like profile, methylating both FBA2 and RBCL. For chimera 2, measured activities are somewhat impaired compared with those of the PsLSMT parent enzyme. Chimera 1 and 2 confirm that the iSET domain is not critical for LSMT substrate selectivity. Phenotypes overview [Ma 2016]
Subunits in Pisum sativum: x * 51700, calculated from amino acid sequence [Magnani 2007]
Molecular weight in Pisum sativum: 51700 Da (x * 51700, calculated from amino acid sequence) [Magnani 2007]
Cloning in Pisum sativum: sequence comparisons and phylogenetic tree, recombinant expression of His-tagged chimeric enzyme mutants in Escherichia coli [Ma 2016]
Purification in Pisum sativum: recombinant His-tagged chimeric enzyme mutants from Escherichia coli by nickel affinity chromatography [Ma 2016]
Names used in Pisum sativum: large subunit of Rubisco methyltransferase [Magnani 2007]; LSMT [Magnani 2007, Ma 2016]; chloroplastic protein methyltransferase [Ma 2016]; large subunit Rubisco methyltransferase [Ma 2016]; PsLSMT [Ma 2016]; rbcMT [Ma 2016]

Protein in Arabidopsis thaliana: studied in [Mininno 2012]; LSMT-L (Q9XI84) [Ma 2016]
Natural substrates and products in Arabidopsis thaliana: S-adenosyl-L-methionine + [fructose 1,6-bisphosphate aldolase]-L-lysine -> S-adenosyl-L-homocysteine + [fructose 1,6-bisphosphate aldolase]-N6,N6,N6-trimethyl-L-lysine (the substrate is trimethylated at a conserved lysyl residue located close to the C terminus) [Mininno 2012]; 3 S-adenosyl-L-methionine + [fructose-bisphosphate aldolase]-L-lysine -> 3 S-adenosyl-L-homocysteine + [fructose-bisphosphate aldolase]-N6,N6,N6-trimethyl-L-lysine [Ma 2016]
Substrates and products in Arabidopsis thaliana: S-adenosyl-L-methionine + [ribulose-1,5-bisphosphate carboxylase/oxygenase large subunit]-L-lysine -> S-adenosyl-L-homocysteine + [ribulose-1,5-bisphosphate carboxylase/oxygenase large subunit]-N6,N6,N6-trimethyl-L-lysine (no natural substrate. The enzyme is able to interact with unmethylated Rubisco, but the complex is catalytically unproductive) [Mininno 2012]; 3 S-adenosyl-L-methionine + [chloroplastic fructose 1,6-bisphosphate aldolase isoform 2]-L-lysine394 -> 3 S-adenosyl-L-homocysteine + [chloroplastic fructose 1,6-bisphosphate aldolase]-N6,N6,N6-trimethyl-L-lysine394 [Ma 2016]; no trimethylation of the Rubisco large subunit by the enzyme from Arabidosis thaliana [Ma 2016]
Cofactors in Arabidopsis thaliana: S-adenosyl-L-methionine [Ma 2016]
Function in Arabidopsis thaliana: evolution (molecular evolution of the substrate specificity of chloroplastic aldolases/Rubisco lysine methyltransferases in plants, overview. The His-Ala/Pro-Trp triad located in the central part of LSMT enzymes is the key motif to confer the capacity to trimethylate Rubisco. Two of the critical residues are located on a surface loop outside the methyltransferase catalytic site. A strict correlation between the presence of the triad motif and the in vivo methylation status of Rubisco is observed, distribution of the motif into a phylogenetic tree, overview. Chloroplastic fructose-1,6-bisphosphate aldolases (FBAs) are naturally trimethylated in both Pisum sativum and Arabidopsis thaliana, whereas the Rubisco large subunit is trimethylated only in the former species. The distribution of the motif into a phylogenetic tree further suggests that the ancestral function of LSMT was FBA trimethylation. In a recent event during higher plant evolution, this function evolved in ancestors of Fabaceae, Cucurbitaceae, and Rosaceae to include Rubisco as an additional substrate to the archetypal enzyme) [Ma 2016]
Localisation in Arabidopsis thaliana: chloroplast [Ma 2016]
Source tissue in Arabidopsis thaliana: leaf [Ma 2016]
Variants in Arabidopsis thaliana: 247H/Ins254A/R259W (mutant is able to methylate both Rubisco and fructose 1,6-bisphosphate aldolase with similar efficiency) [Ma 2016]; I242V (mutant is not able to methylate Rubisco but rather behaves as wild-type LSMT) [Ma 2016]; Ins254A (enzyme is able to methylate Rubisco in addition to fructose 1,6-bisphosphate aldolase) [Ma 2016]; Ins254A/R259W (mutation enhances methylation of Rubisco without altering fructose 1,6-bisphosphate aldolase methylation) [Ma 2016]; construction of chimera between Pisum sativum and Arabidopsis thaliana enzymes to localize regions of the enzymes responsible for the observed difference in substrate specificity. Contrary to the Pisum sativum enzyme, Arabidopsis thaliana LSMT is not able to trimethylate Rubisco [Ma 2016]; identification of an LSMT region important for RBCL methylation by domain swapping, Arabidopsis thaliana AtLSMT and Pisum sativum PsLSMT are selected as representatives of monofunctional and bifunctional enzymes, respectively. An initial set of chimeric enzymes (chimera 1 and 2) is constructed in which the N-terminal portion of one parental mature enzyme, i.e. devoid of its amino terminal sequence for targeting to plastids, is replaced by the equivalent of the second parental enzyme, and vice versa. The exchanged peptide fragment comprises the nSET domain, the N-terminal part of the SET domain, and the entire iSET domain of both model enzymes. Chimera 1, bearing the N-terminal portion from PsLSMT, displays an AtLSMT-like activity, methylating only FBA2, while its reciprocal counterpart, chimera 2, displays a PsLSMT-like profile, methylating both FBA2 and RBCL. For chimera 2, measured activities are somewhat impaired compared with those of the PsLSMT parent enzyme. Chimera 1 and 2 confirm that the iSET domain is not critical for LSMT substrate selectivity. Phenotypes overview [Ma 2016]; P240A (mutant is not able to methylate Rubisco but rather behaves as wild-type LSMT) [Ma 2016]; R259W (mutant is not able to methylate Rubisco but rather behaves as wild-type LSMT) [Ma 2016]; S299P (mutant is not able to methylate Rubisco but rather behaves as wild-type LSMT) [Ma 2016]; V269L (mutant is not able to methylate Rubisco but rather behaves as wild-type LSMT) [Ma 2016]; Y247H (mutant is not able to methylate Rubisco, activity is severely impaired) [Ma 2016]
Cloning in Arabidopsis thaliana: sequence comparisons and phylogenetic tree, recombinant expression of His-tagged chimeric enzyme mutants in Escherichia coli [Ma 2016]
Purification in Arabidopsis thaliana: recombinant His-tagged chimeric enzyme mutants from Escherichia coli by nickel affinity chromatography [Ma 2016]
Names used in Arabidopsis thaliana: LSMT-L [Mininno 2012]; protein-lysine methyltransferase-like [Mininno 2012]; chloroplastic protein methyltransferase [Ma 2016]; LSMT [Ma 2016]; rbcMT [Ma 2016]

References:
[Magnani 2007] Magnani, R.; Nayak, N.R.; Mazarei, M.; Dirk, L.M.; Houtz, R.L. Polypeptide substrate specificity of PsLSMT. A set domain protein methyltransferase (2007), J. Biol. Chem., 282, 27857-27864.
[Mininno 2012] Mininno, M.; Brugiere, S.; Pautre, V.; Gilgen, A.; Ma, S.; Ferro, M.; Tardif, M.; Alban, C.; Ravanel, S. Characterization of chloroplastic fructose 1,6-bisphosphate aldolases as lysine-methylated proteins in plants (2012), J. Biol. Chem., 287, 21034-21044.
[Ma 2016] Ma, S.; Martin-Laffon, J.; Mininno, M.; Gigarel, O.; Brugiere, S.; Bastien, O.; Tardif, M.; Ravanel, S.; Alban, C. Molecular evolution of the substrate specificity of chloroplastic aldolases/Rubisco lysine methyltransferases in plants (2016), Mol. Plant, 9, 569-581 .